Kinetic measurements of one enzymatic reaction
Bacillus subtilis: aspartate carbamoyltransferase (EC 2.1.3.2), pyrB (P05654). Source: Overexpression and purification of the trimeric aspartate transcarbamoylase from Bacillus subtilis (PMID 8535162).
  forward direction; rate law Hyperbolic; recombinant; pH 8.3, 25 °C; concentration(L-Aspartate) 0.025 M, Vmax 0.005583 ± 0.0001667 mol s^-1 g^-1, concentration(Carbamoyl phosphate) 0 to 0.0014 M, Km(Carbamoyl phosphate) 9.5e-05 ± 5e-06 M
  forward direction
Enterococcus faecalis: aspartate carbamoyltransferase (EC 2.1.3.2), pyrB (Q9L4T8). Source: Aspartate transcarbamylase from Streptococcus faecalis. Purification, properties, and nature of an allosteric activator site (PMID 4204271).
  forward direction; activated by Acetate; rate law Sigmoidal with substrate inhibition; pH 8.5, 25 °C; Km(Carbamoyl phosphate) 0.013 M, concentration(unknown compound) 0.00296 mg/ml, concentration(L-Aspartate) 0.001 M, concentration(Carbamoyl phosphate) 0 to 0.002 M, concentration(Acetate) 0 M
  forward direction; activated by Acetate; rate law Hyperbolic; pH 8.5, 25 °C; concentration(L-Aspartate) 0.001 M, Km(Carbamoyl phosphate) 0.0002 M, concentration(unknown compound) 0.00296 mg/ml, concentration(Acetate) 0.4 M, concentration(Carbamoyl phosphate) 0 to 0.002 M
Enterococcus faecalis: aspartate carbamoyltransferase (EC 2.1.3.2), pyrB (Q9L4T8). Source: Aspartate transcarbamylase from Streptococcus faecalis. Steady-state kinetic analysis (PMID 4359463).
  forward direction
  forward direction; rate law Sequential; pH 8.5, 25 °C; Km(Carbamoyl phosphate) 7.7e-06 M, concentration(Carbamoyl phosphate) 4e-05 to 0.0002 M, concentration(L-Aspartate) 0.00035 M, concentration(unknown compound) 0.000111 mg/ml
  forward direction; rate law Sequential; pH 8.5, 25 °C; concentration(Carbamoyl phosphate) 0.0002 M, concentration(unknown compound) 0.000111 mg/ml, concentration(L-Aspartate) 0.0004 to 0.001 M, Km(L-Aspartate) 0.01 M
  forward direction; rate law Competitive product inhibition; pH 8.5, 25 °C; concentration(unknown compound) 2.47e-05 mg/ml, concentration(Carbamoyl phosphate) 5e-05 to 0.0005 M, concentration(L-Aspartate) 0.001 M, concentration(Phosphate) 0 to 0.03 M, Ki(Phosphate) 0.005 M
  forward direction; rate law Competitive product inhibition; pH 8.5, 25 °C; Ki(Phosphate) 0.014 M
  forward direction; rate law Noncompetitive product inhibition; pH 8.5, 25 °C; concentration(unknown compound) 2.47e-05 mg/ml, Ki(N-Carbamoyl-L-aspartate) 0.013 M, concentration(L-Aspartate) 0.001 M, concentration(N-Carbamoyl-L-aspartate) 0 to 0.016 M, concentration(Carbamoyl phosphate) 5e-05 to 0.0005 M
  forward direction; rate law Noncompetitive product inhibition; pH 8.5, 25 °C; Ki(N-Carbamoyl-L-aspartate) 0.007 M, concentration(unknown compound) 2.47e-05 mg/ml, concentration(Carbamoyl phosphate) 5e-05 to 0.0005 M, concentration(N-Carbamoyl-L-aspartate) 0 to 0.016 M, concentration(L-Aspartate) 0.001 M
  forward direction; rate law Competitive product inhibition; pH 8.5, 25 °C; Ki(N-Carbamoyl-L-aspartate) 0.015 M
  forward direction; inhibited by Diphosphate; rate law Competitive inhibition; pH 8.5, 25 °C; concentration(unknown compound) 1.59e-05 mg/ml, concentration(L-Aspartate) 0.0006 to 0.003 M, concentration(Carbamoyl phosphate) 4e-05 M, Ki(Diphosphate) 0.0009 M, concentration(Diphosphate) 0.0005 to 0.0015 M
  forward direction; inhibited by Malate; rate law Competitive inhibition; pH 8.5, 25 °C; concentration(Carbamoyl phosphate) 5e-05 to 0.0002 M, concentration(Malate) 0.0005 to 0.0015 M, concentration(unknown compound) 5.55e-05 mg/ml, concentration(L-Aspartate) 0.0006 M, Ki(Malate) 0.001 M
Enterococcus faecalis: aspartate carbamoyltransferase (EC 2.1.3.2), pyrB (Q9L4T8). Source: Streptococcus faecalis aspartate transcarbamylase. I. Purification and general properties (PMID 4994329).
  forward direction; rate law Michaelis-Menten; pH 8.5, 25 °C; concentration(unknown compound) 0.00028 mg/ml, Km(Carbamoyl phosphate) 0.00018 ± 3e-05 M, concentration(Carbamoyl phosphate) 0 to 0.0012 M, Vmax 0.0008 mol s^-1 g^-1, concentration(L-Aspartate) 0.04 M
  forward direction; rate law Michaelis-Menten; pH 8.5, 25 °C; concentration(L-Aspartate) 0 to 0.2 M, Vmax 0.00155 ± 0.0002333 mol s^-1 g^-1, Km(L-Aspartate) 0.019 ± 0.005 M, concentration(unknown compound) 0.00028 mg/ml, Ki(L-Aspartate) 0.16 M, concentration(Carbamoyl phosphate) 0.005 M
Escherichia coli: aspartate carbamoyltransferase (EC 2.1.3.2).
  forward direction; rate law Noncompetitive inhibition; pH 8, 28 °C; concentration(unknown compound) 0.002 mg/ml, Ki(2-Methylaspartic acid) 0.0425 ± 0.005 M, concentration(2-Methylaspartic acid) 0 to 0.02 M, concentration(L-Aspartate) 1e-06 M, concentration(Carbamoyl phosphate) 2e-05 to 0.0001 M
  forward direction; rate law Competitive product inhibition; pH 8, 28 °C; concentration(L-Aspartate) 0.005 M, Km(Carbamoyl phosphate) 0 to 3e-06 M, Ki(Phosphate) 0.0001 ± 0.0001 M, Vmax 0.003333 ± 0.0001667 mol s^-1 g^-1, concentration(Carbamoyl phosphate) 0.0001 to 0.001 M, concentration(unknown compound) 0.0003 mg/ml, concentration(Phosphate) 0.005 to 0.06 M
  forward direction; rate law Noncompetitive product inhibition; pH 8, 28 °C; concentration(unknown compound) 0.0003 mg/ml, concentration(N-Carbamoyl-L-aspartate) 0 to 0.09 M, concentration(Carbamoyl phosphate) 0.001 M, Vmax 0.003333 ± 0.0001667 mol s^-1 g^-1, Ki(N-Carbamoyl-L-aspartate) 0.164 ± 0.076 M, concentration(L-Aspartate) 0.0033 to 0.02 M, Km(L-Aspartate) 0.0104 ± 0.0005 M, Ki(N-Carbamoyl-L-aspartate) 0.058 ± 0.01 M
  forward direction; rate law Noncompetitive product inhibition; pH 8, 28 °C; Km(L-Aspartate) 0.0081 ± 0.0005 M, concentration(unknown compound) 0.0001 to 0.0002 mg/ml, concentration(L-Aspartate) 0.0033 to 0.02 M, concentration(N-Carbamoyl-L-aspartate) 0 to 0.09 M, Ki(N-Carbamoyl-L-aspartate) 0.035 ± 0.005 M, concentration(Carbamoyl phosphate) 0.001 M, Ki(N-Carbamoyl-L-aspartate) 0.025 ± 0.002 M, Vmax 0.0145 ± 0.0003333 mol s^-1 g^-1
  forward direction; rate law Noncompetitive product inhibition; pH 8, 28 °C; Vmax 0.003333 ± 0.0001667 mol s^-1 g^-1, Ki(N-Carbamoyl-L-aspartate) 0.109 ± 0.021 M, concentration(L-Aspartate) 0.005 M, Km(Carbamoyl phosphate) 0 to 3e-06 M, concentration(Carbamoyl phosphate) 0.000125 to 0.001 M, concentration(N-Carbamoyl-L-aspartate) 0 to 0.045 M, concentration(unknown compound) 0.0003 mg/ml, Ki(N-Carbamoyl-L-aspartate) 0.002 ± 0.003 M
  forward direction; rate law Competitive product inhibition; pH 8, 28 °C; Km(Carbamoyl phosphate) 0 to 6e-06 M, concentration(Carbamoyl phosphate) 0.0001 to 0.001 M, concentration(Phosphate) 0.005 to 0.06 M, concentration(L-Aspartate) 0.005 M, Ki(Phosphate) 0.003 ± 0.002 M, Vmax 0.0145 ± 0.0003333 mol s^-1 g^-1, concentration(unknown compound) 0.0001 to 0.0002 mg/ml
  forward direction; rate law Sequential Bi; pH 8, 28 °C; Vmax 0.003333 ± 0.0001667 mol s^-1 g^-1, Km(Carbamoyl phosphate) 0 to 3e-06 M, Ki(Carbamoyl phosphate) 5.9e-06 ± 1.1e-06 M, concentration(unknown compound) 0.0003 mg/ml, Km(L-Aspartate) 0.0104 ± 0.0005 M
  forward direction; rate law Sequential Bi; pH 8, 28 °C; Km(L-Aspartate) 0.0081 ± 0.0005 M, Km(Carbamoyl phosphate) 0 to 6e-06 M, Vmax 0.0145 ± 0.0003333 mol s^-1 g^-1, concentration(Carbamoyl phosphate) 5e-05 to 0.001 M, concentration(L-Aspartate) 0.002 to 0.02 M, concentration(unknown compound) 0.0001 to 0.0002 mg/ml, Ki(Carbamoyl phosphate) 7.2e-06 ± 9e-07 M
  forward direction; rate law Noncompetitive product inhibition; pH 8, 28 °C; Vmax 0.0145 ± 0.0003333 mol s^-1 g^-1, concentration(N-Carbamoyl-L-aspartate) 0 to 0.045 M, Ki(N-Carbamoyl-L-aspartate) 0.0004 ± 0.0005 M, concentration(unknown compound) 0.0001 to 0.0002 mg/ml, Ki(N-Carbamoyl-L-aspartate) 0.045 ± 0.003 M, Km(Carbamoyl phosphate) 0 to 6e-06 M, concentration(L-Aspartate) 0.005 M, concentration(Carbamoyl phosphate) 0.000125 to 0.001 M
  forward direction; rate law Noncompetitive product inhibition; pH 8, 28 °C; Ki(Phosphate) 0.045 ± 0.004 M, Km(L-Aspartate) 0.0104 ± 0.0005 M, concentration(Carbamoyl phosphate) 0.001 M, concentration(L-Aspartate) 0.002 to 0.02 M, Vmax 0.003333 ± 0.0001667 mol s^-1 g^-1, Ki(Phosphate) 0.022 ± 0.001 M, concentration(unknown compound) 0.0003 mg/ml, concentration(Phosphate) 0 to 0.06 M
  forward direction; rate law Noncompetitive product inhibition; pH 8, 28 °C; concentration(Phosphate) 0 to 0.06 M, concentration(unknown compound) 0.0001 to 0.0002 mg/ml, Vmax 0.0145 ± 0.0003333 mol s^-1 g^-1, concentration(Carbamoyl phosphate) 0.001 M, Ki(Phosphate) 0.067 ± 0.02 M, Ki(Phosphate) 0.0085 ± 0.0013 M, concentration(L-Aspartate) 0.002 to 0.02 M, Km(L-Aspartate) 0.0081 ± 0.0005 M
  forward direction; rate law Rapid equilibrium random with three dead-end complexes; pH 8, 28 °C; Ki(Phosphate) 0 to 5e-05 M, Ki(Carbamoyl phosphate) 0.00014 ± 3e-05 M, Km(L-Aspartate) 0.0081 ± 0.0005 M, Km(Carbamoyl phosphate) 0 to 6e-06 M, Ki(Phosphate) 0.0006 ± 0.0002 M, Ki(N-Carbamoyl-L-aspartate) 0.0015 ± 0.0002 M, Ki(Carbamoyl phosphate) 7.2e-06 ± 9e-07 M, Ki(L-Aspartate) 0.0027 ± 0.0008 M, Ki(L-Aspartate) 0.0035 ± 0.0013 M, concentration(unknown compound) 0.0001 to 0.0002 mg/ml, Vmax 0.0145 ± 0.0003333 mol s^-1 g^-1, Ki(N-Carbamoyl-L-aspartate) 0 to 0.00021 M, Ki(L-Aspartate) 0.022 ± 0.006 M, Ki(N-Carbamoyl-L-aspartate) 0.028 ± 0.002 M
  forward direction; rate law Competitive inhibition; pH 8, 28 °C; Ki(ATP) 0 to 0.00025 M, concentration(L-Aspartate) 0.005 M, concentration(unknown compound) 0.0001 to 0.0002 mg/ml, Km(Carbamoyl phosphate) 0 to 6e-06 M, Ki(ATP) 0.00041 ± 0.00027 M, Vmax 0.0145 ± 0.0003333 mol s^-1 g^-1
  forward direction; rate law Inhibition; pH 8, 28 °C; Km(L-Aspartate) 0.0081 ± 0.0005 M, Ki(Acetyl phosphate) 0 to 0.00018 M, Ki(Acetyl phosphate) 0.00028 ± 4e-05 M, Vmax 0.0145 ± 0.0003333 mol s^-1 g^-1, concentration(Carbamoyl phosphate) 0.001 M, Ki(Acetyl phosphate) 0.038 ± 0.004 M, concentration(unknown compound) 0.0001 to 0.0002 mg/ml, Ki(Acetyl phosphate) 0.067 ± 0.016 M
  forward direction; rate law Competitive inhibition; pH 8, 28 °C; Vmax 0.003333 ± 0.0001667 mol s^-1 g^-1, Km(Carbamoyl phosphate) 0 to 3e-06 M, concentration(unknown compound) 0.0003 mg/ml, Ki(ATP) 0 to 6e-05 M, concentration(L-Aspartate) 0.005 M, Ki(ATP) 5.1e-05 ± 1.6e-05 M
  forward direction; rate law Competitive inhibition; pH 8, 28 °C; Km(Carbamoyl phosphate) 0 to 6e-06 M, concentration(unknown compound) 0.0001 to 0.0002 mg/ml, Vmax 0.0145 ± 0.0003333 mol s^-1 g^-1, concentration(L-Aspartate) 0.005 M, Ki(ATP) 0 to 4e-05 M, Ki(ATP) 4.4e-05 ± 2.1e-05 M
  forward direction; rate law Inhibition; pH 8, 28 °C; Km(L-Aspartate) 0.0104 ± 0.0005 M, concentration(unknown compound) 0.0003 mg/ml, Ki(ATP) 0 to 6e-05 M, concentration(Carbamoyl phosphate) 0.0005 M, Vmax 0.003333 ± 0.0001667 mol s^-1 g^-1, Ki(ATP) 0.0205 ± 0.0044 M, Ki(ATP) 4e-05 ± 1e-05 M, Ki(ATP) 0.007 ± 0.0006 M
  forward direction; rate law Inhibition; pH 8, 28 °C; Ki(ATP) 0.0023 ± 0.0004 M, Vmax 0.0145 ± 0.0003333 mol s^-1 g^-1, Km(L-Aspartate) 0.0081 ± 0.0005 M, concentration(unknown compound) 0.0001 to 0.0002 mg/ml, concentration(Carbamoyl phosphate) 0.0005 M, Ki(ATP) 0 to 4e-05 M, Ki(ATP) 4e-05 ± 1e-05 M, Ki(ATP) 0.0032 ± 0.0007 M
  forward direction; rate law Competitive inhibition; pH 8, 28 °C; Vmax 0.0145 ± 0.0003333 mol s^-1 g^-1, Ki(Succinate) 0.00098 ± 0.00011 M, concentration(L-Aspartate) 0.002 to 0.02 M, Km(L-Aspartate) 0.0081 ± 0.0005 M, Ki(Succinate) 0.0014 ± 0.0001 M, concentration(Carbamoyl phosphate) 0.001 M, concentration(unknown compound) 0.0001 to 0.0002 mg/ml
  forward direction; rate law Noncompetitive inhibition; pH 8, 28 °C; concentration(unknown compound) 0.0001 to 0.0002 mg/ml, Ki(Succinate) 0.00026 ± 6e-05 M, Ki(Succinate) 0.00102 ± 0.00012 M, Km(Carbamoyl phosphate) 0 to 6e-06 M, Vmax 0.0145 ± 0.0003333 mol s^-1 g^-1, Ki(Succinate) 0.001 ± 0.00015 M, concentration(L-Aspartate) 0.0002 M, Ki(Succinate) 0.00026 ± 6e-05 M
  forward direction; rate law Competitive inhibition; pH 8, 28 °C; Ki(Monomethyl phosphate) 0.00063 ± 8e-05 M, Km(Carbamoyl phosphate) 0 to 6e-06 M, concentration(unknown compound) 0.0001 to 0.0002 mg/ml, Ki(Monomethyl phosphate) 0 to 0.00021 M, Vmax 0.0145 ± 0.0003333 mol s^-1 g^-1, concentration(L-Aspartate) 0.005 M
  forward direction; rate law Inhibition; pH 8, 28 °C; concentration(Carbamoyl phosphate) 0.001 M, Ki(Monomethyl phosphate) 0.00019 ± 3e-05 M, Vmax 0.0145 ± 0.0003333 mol s^-1 g^-1, concentration(unknown compound) 0.0001 to 0.0002 mg/ml, Ki(Monomethyl phosphate) 0 to 0.0004 M, Ki(Monomethyl phosphate) 0.027 ± 0.002 M, Km(L-Aspartate) 0.0081 ± 0.0005 M, Ki(Monomethyl phosphate) 0.067 ± 0.01 M
  forward direction; rate law Competitive inhibition; pH 8, 28 °C; concentration(Carbamoyl phosphate) 0.001 M, Km(L-Aspartate) 0.0104 ± 0.0005 M, Ki(Succinate) 0.0029 ± 0.0001 M, Vmax 0.003333 ± 0.0001667 mol s^-1 g^-1, concentration(unknown compound) 0.0003 mg/ml, concentration(L-Aspartate) 0.002 to 0.02 M
  forward direction; rate law Competitive inhibition; pH 8.8, 28 °C; Ki(L-Malate) 0.144 M
  forward direction; rate law Competitive inhibition; pH 7.9, 28 °C; Ki(L-Malate) 0.061 M
  forward direction; rate law Competitive inhibition; pH 6.9, 28 °C; Ki(L-Malate) 0.0121 M
  forward direction; rate law Competitive inhibition; pH 8.8, 28 °C; Ki(Succinate) 0.0205 M
  forward direction; rate law Competitive inhibition; pH 8.6, 28 °C; Ki(Succinate) 0.0196 M
  forward direction; rate law Competitive inhibition; pH 8.3, 28 °C; Ki(Succinate) 0.0093 M
  forward direction; rate law Competitive inhibition; pH 7.9, 28 °C; Ki(Succinate) 0.0035 M
  forward direction; rate law Competitive inhibition; pH 6.9, 28 °C; Ki(Succinate) 0.00087 M
  forward direction; rate law Ordered Bi Bi; pH 7, 28 °C; concentration(Carbamoyl phosphate) 0 to 0.01 M, Km(L-Aspartate) 0.02 ± 0.001 M, Vmax 0.007833 ± 0.0003917 mol s^-1 g^-1, concentration(unknown compound) 0.002 mg/ml, concentration(L-Aspartate) 0 to 2e-05 M, Ki(Carbamoyl phosphate) 2.7e-05 ± 2.7e-06 M
  forward direction; rate law Competitive inhibition; pH 6, 28 °C; Ki(Succinate) 0.00044 M
  forward direction; rate law Parabolic competitive product inhibition; pH 7, 28 °C; Ki(Phosphate) 0.041 M, concentration(Phosphate) 0.002 to 0.04 M, concentration(L-Aspartate) 0.0001 M, concentration(Carbamoyl phosphate) 4.2e-05 to 0.001 M, Vmax 0.015 ± 0.00075 mol s^-1 g^-1, Ki(Phosphate) 0.0012 M, concentration(unknown compound) 0.002 mg/ml
  forward direction; rate law Parabolic competitive product inhibition; pH 7.8, 28 °C; Ki(Phosphate) 0.0014 ± 0.0001 M, concentration(L-Aspartate) 0.0001 M, concentration(Carbamoyl phosphate) 4.2e-05 to 0.001 M, concentration(Phosphate) 0.002 to 0.04 M, Ki(Phosphate) 0.044 ± 0.01 M, Vmax 0.015 ± 0.00075 mol s^-1 g^-1, concentration(unknown compound) 0.002 mg/ml
  forward direction; rate law Competitive inhibition; pH 8, 28 °C; concentration(Carbamoyl phosphate) 0.001 M, Ki(Methyl phosphonate) 0.00078 M
  forward direction; rate law Competitive inhibition; pH 8, 28 °C; Ki(N-(p-Nitrophenyl)phosphonacetamide) 0.0001 M, concentration(Carbamoyl phosphate) 0.001 M
  forward direction; rate law Competitive inhibition; pH 8, 28 °C; Ki(N-Methylphosphonacetamide) 0.00154 M, concentration(Carbamoyl phosphate) 0.001 M
  forward direction; rate law Competitive inhibition; pH 8, 28 °C; Ki(Phosphonacetamide) 0.00066 M, concentration(Carbamoyl phosphate) 0.001 M
  forward direction; rate law Substrate inhibition; pH 8.7, 28 °C; concentration(unknown compound) 0.002 mg/ml, concentration(Carbamoyl phosphate) 0.01 M, Ki(L-Aspartate) 0.1 ± 0.02 M, Vmax 0.01017 ± 0.0005083 mol s^-1 g^-1, Km(L-Aspartate) 0.02 ± 0.001 M
  forward direction; rate law Substrate inhibition; pH 7.8, 28 °C; concentration(unknown compound) 0.002 mg/ml, Vmax 0.015 ± 0.00075 mol s^-1 g^-1, Ki(L-Aspartate) 0.17 ± 0.034 M, Km(L-Aspartate) 0.02 ± 0.001 M, concentration(Carbamoyl phosphate) 0.01 M
  forward direction; rate law Competitive inhibition; pH 8, 28 °C; concentration(Carbamoyl phosphate) 0.001 M, Ki(Phosphonoacetate) 0.00032 M
  forward direction; rate law Substrate inhibition; pH 7, 28 °C; Vmax 0.007833 ± 0.0003917 mol s^-1 g^-1, Km(L-Aspartate) 0.02 ± 0.001 M, Ki(L-Aspartate) 0.36 ± 0.072 M, concentration(unknown compound) 0.002 mg/ml, concentration(Carbamoyl phosphate) 0.01 M
  forward direction; rate law Substrate inhibition; pH 6.4, 28 °C; concentration(unknown compound) 0.002 mg/ml, Ki(L-Aspartate) 0.46 ± 0.092 M, Km(L-Aspartate) 0.011 ± 0.00055 M, Vmax 0.00145 ± 7.25e-05 mol s^-1 g^-1, concentration(Carbamoyl phosphate) 0.01 M
  forward direction; rate law Ordered Bi Bi; Vmax 0.01017 ± 0.0005083 mol s^-1 g^-1, Km(L-Aspartate) 0.02 ± 0.001 M, concentration(unknown compound) 0.002 mg/ml, Ki(Carbamoyl phosphate) 3.7e-05 ± 3.7e-06 M, concentration(Carbamoyl phosphate) 0 to 0.01 M, concentration(L-Aspartate) 0 to 2e-05 M
  forward direction; rate law Ordered Bi Bi; concentration(L-Aspartate) 0 to 1e-05 M, concentration(Carbamoyl phosphate) 0 to 0.01 M, Ki(Carbamoyl phosphate) 1.4e-05 ± 1.4e-06 M, Km(L-Aspartate) 0.02 ± 0.001 M, Vmax 0.015 ± 0.00075 mol s^-1 g^-1, concentration(unknown compound) 0.002 mg/ml
  forward direction; rate law Competitive inhibition; pH 8, 28 °C; Ki(CTP) 0.00037 M, concentration(Carbamoyl phosphate) 0.001 M
  forward direction; rate law Competitive inhibition; pH 8, 28 °C; Ki(Ethyl phosphate) 0.00076 M, concentration(Carbamoyl phosphate) 0.001 M
  forward direction; rate law Competitive inhibition; pH 8, 28 °C; Ki(Methyl phosphate) 0.00082 M, concentration(Carbamoyl phosphate) 0.001 M
  forward direction; rate law Competitive inhibition; pH 8, 28 °C; Ki(N-(p-Nitrophenyl)carbamoyl phosphate) 0.00012 M, concentration(Carbamoyl phosphate) 0.001 M
  forward direction; rate law Competitive inhibition; pH 8, 28 °C; Ki(N,N-Dimethylcarbamoyl phosphate) 0.00015 M, concentration(Carbamoyl phosphate) 0.001 M
  forward direction; rate law Competitive inhibition; pH 8, 28 °C; Ki(N-Methylcarbamoyl phosphate) 6e-05 M, concentration(Carbamoyl phosphate) 0.001 M
  forward direction; rate law Competitive inhibition; pH 8, 28 °C; concentration(Carbamoyl phosphate) 0.001 M, Ki(Acetyl phosphate) 0.00049 M
  forward direction; rate law Competitive inhibition; pH 8, 28 °C; concentration(Carbamoyl phosphate) 0.001 M, Ki(Diphosphate) 9e-05 M
  forward direction; rate law Competitive inhibition; pH 6.9, 28 °C; Ki(D-Bromosuccinate) 0.107 M
  forward direction; rate law Competitive inhibition; pH 6.9, 28 °C; Ki(L-Bromosuccinate) 0.07 M
  forward direction; rate law Competitive inhibition; pH 7.8, 28 °C; Ki(Fumarate) 0.145 M
  forward direction; rate law Competitive inhibition; pH 7.8, 28 °C; Ki(Maleate) 0.0043 M
  forward direction; rate law Competitive inhibition; pH 7.9, 28 °C; Ki(Glutarate) 0.26 M
  forward direction; rate law Ordered Bi Bi; Km(L-Aspartate) 0.011 ± 0.00055 M, concentration(Carbamoyl phosphate) 0 to 0.01 M, Ki(Carbamoyl phosphate) 1.6e-05 ± 1.6e-06 M, concentration(unknown compound) 0.002 mg/ml, Vmax 0.00145 ± 7.25e-05 mol s^-1 g^-1, concentration(L-Aspartate) 0 to 5e-05 M
Escherichia coli: aspartate carbamoyltransferase (EC 2.1.3.2).
  forward direction; rate law Competitive inhibition; pH 7.9, 28 °C; Ki(Malonate) 0.027 M
  forward direction; rate law Competitive inhibition; pH 6.9, 28 °C; Ki(D-Malate) 0.0115 M
  forward direction; rate law Competitive inhibition; pH 8, 28 °C; Ki(Phosphate) 0.00145 M, concentration(Carbamoyl phosphate) 0.001 M
  forward direction; rate law Substrate inhibition; pH 7.8, 28 °C; Vmax 1.033e-05 mol s^-1 g^-1, Ki(Carbamoyl phosphate) 0.073 M, concentration(Carbamoyl phosphate) 3e-06 to 0.12 M, concentration(unknown compound) 0.002 mg/ml, concentration(L-Aspartate) 1e-05 M, Km(Carbamoyl phosphate) 1.4e-05 M
Escherichia coli: aspartate carbamoyltransferase (EC 2.1.3.2), pyrB (P0A786). Source: Aspartate transcarbamylase of Escherichia coli. Mechanisms of inhibition and activation by dicarboxylic acids and other anions (PMID 1099096).
  forward direction; concentration(L-Aspartate) 1e-06 M, Kd(Carbamoyl phosphate) 1e-06 ± 2e-07 M, concentration(Enzyme) 0.002 mg/ml
  forward direction; concentration(Enzyme) 0.002 mg/ml, concentration(L-Aspartate) 1e-06 M, Kd(Carbamoyl phosphate) 4e-06 ± 5e-07 M
  forward direction; concentration(Enzyme) 0.002 mg/ml, Kd(Carbamoyl phosphate) 3.2e-05 ± 5e-06 M, concentration(L-Aspartate) 1e-06 M
  forward direction; inhibited by Succinate; rate law Noncompetitive inhibition; pH 8, 28 °C; concentration(L-Aspartate) 1e-06 M, concentration(Succinate) 0 to 0.0018 M, concentration(Carbamoyl phosphate) 2e-05 to 0.0001 M, concentration(unknown compound) 0.002 mg/ml, Ki(Succinate) 0.0035 ± 0.001 M
  forward direction; inhibited by Succinate; rate law Noncompetitive inhibition; pH 7, 28 °C; concentration(Succinate) 0 to 0.0018 M, concentration(Carbamoyl phosphate) 2e-05 to 0.0001 M, concentration(L-Aspartate) 0.0008 M, Ki(Succinate) 0.0023 M, concentration(unknown compound) 0.002 mg/ml
  forward direction; inhibited by Maleate; rate law Noncompetitive inhibition; pH 8, 28 °C; Ki(Maleate) 0.00017 ± 5e-05 M, concentration(Carbamoyl phosphate) 2e-05 to 0.0001 M, concentration(Maleate) 0 to 0.006 M, concentration(L-Aspartate) 1e-06 M, concentration(unknown compound) 0.002 mg/ml
  forward direction; inhibited by meso-Tartrate; rate law Noncompetitive inhibition; pH 8, 28 °C; concentration(L-Aspartate) 1e-06 M, concentration(unknown compound) 0.002 mg/ml, concentration(meso-Tartrate) 0 to 0.006 M, concentration(Carbamoyl phosphate) 2e-05 to 0.0001 M, Ki(meso-Tartrate) 0.0007 ± 0.0001 M
  forward direction; inhibited by Cl-; rate law Noncompetitive inhibition; pH 8, 28 °C; concentration(Carbamoyl phosphate) 2e-05 to 0.0001 M, Ki(Cl-) 0.0011 ± 0.0005 M, concentration(Cl-) 0 to 0.06 M, concentration(L-Aspartate) 1e-06 M, concentration(unknown compound) 0.002 mg/ml
  forward direction; inhibited by 2,2-Dimethylsuccinate; rate law Noncompetitive inhibition; pH 8, 28 °C; concentration(L-Aspartate) 1e-06 M, concentration(unknown compound) 0.002 mg/ml, concentration(Carbamoyl phosphate) 2e-05 to 0.0001 M, concentration(2,2-Dimethylsuccinate) 0 to 0.02 M, Ki(2,2-Dimethylsuccinate) 0.0022 ± 0.0004 M
  forward direction; inhibited by Fumarate; rate law Noncompetitive inhibition; pH 8, 28 °C; concentration(unknown compound) 0.002 mg/ml, concentration(Fumarate) 0 to 0.006 M, Ki(Fumarate) 0.0053 ± 0.001 M, concentration(Carbamoyl phosphate) 2e-05 to 0.0001 M, concentration(L-Aspartate) 1e-06 M
  forward direction; inhibited by Tris acetate; rate law Noncompetitive inhibition; pH 8, 28 °C; Ki(Tris acetate) 0.022 ± 0.004 M, concentration(L-Aspartate) 1e-06 M, concentration(unknown compound) 0.002 mg/ml, Kd(Carbamoyl phosphate) 3.2e-05 ± 5e-06 M, concentration(Carbamoyl phosphate) 2e-05 to 0.0001 M, Kd(Carbamoyl phosphate) 4e-06 ± 5e-07 M, concentration(Tris acetate) 0.09 to 0.4 M
  forward direction; concentration(Enzyme) 0.002 mg/ml, concentration(L-Aspartate) 8e-07 M, Kd(Carbamoyl phosphate) 2.5e-06 M
Mesocricetus auratus: aspartate carbamoyltransferase (EC 2.1.3.2).
  forward direction; rate law Michaelis-Menten; pH 7.7, 37 °C; Km(Carbamoyl phosphate) 2.073e-05 ± 1.81e-06 M, concentration(L-Aspartate) 0.015 M, Vmax 0.0008753 ± 2.783e-05 mol s^-1 g^-1, concentration(unknown compound) 5.4e-06 mg/ml, kcat 35.88 s^-1, concentration(Carbamoyl phosphate) 5e-07 to 0.0001 M
Mesocricetus auratus: aspartate carbamoyltransferase (EC 2.1.3.2), CAD (P08955). Source: Substitutions in the aspartate transcarbamoylase domain of hamster CAD disrupt oligomeric structure (PMID 10618377).
  forward direction; rate law Substrate inhibition; recombinant; pH 8.5, 37 °C; Km(L-Aspartate) 0.00065 M, concentration(Carbamoyl phosphate) 0.0025 M, Vmax 3.861e-05 ± 1.861e-06 mol s^-1 g^-1, concentration(L-Aspartate) 0 to 0.02 M
  forward direction
Mesocricetus auratus: aspartate carbamoyltransferase (EC 2.1.3.2), CAD (P08955). Source: Catalytic synergy in the multifunctional protein that initiates pyrimidine biosynthesis in Syrian hamster cells (PMID 6108322).
  forward direction; tissue BHK-165-23 cell; rate law Michaelis-Menten; pH 7.7, 37 °C; Vmax 0.0002672 ± 7.333e-06 mol s^-1 g^-1, concentration(Carbamoyl phosphate) 5e-07 to 2e-05 M, concentration(L-Aspartate) 0.015 M, Km(Carbamoyl phosphate) 2.09e-05 ± 1.4e-06 M, concentration(unknown compound) 1.5e-05 to 0.00075 mg/ml
  forward direction; tissue BHK-165-23 cell; rate law Substrate inhibition; pH 7.7, 37 °C; Km(L-Aspartate) 0.00905 ± 0.00168 M, concentration(unknown compound) 1.5e-05 to 0.00075 mg/ml, Ki(L-Aspartate) 0.03 M, concentration(L-Aspartate) 0.001 to 0.05 M, concentration(Carbamoyl phosphate) 0.0025 M, Vmax 0.000727 ± 8.783e-05 mol s^-1 g^-1
Mesocricetus auratus: aspartate carbamoyltransferase (EC 2.1.3.2), CAD (P08955). Source: The isolation and characterization of the aspartate transcarbamylase domain of the multifunctional protein, CAD (PMID 6300078).
  forward direction; rate law Substrate inhibition; pH 7.7, 37 °C; concentration(unknown compound) 4e-07 mg/ml, Km(L-Aspartate) 0.02134 ± 0.00812 M, Vmax 0.001992 ± 0.0006258 mol s^-1 g^-1, kcat 79.67 s^-1, Kd(L-Aspartate) 0.00459 ± 8e-05 M, concentration(L-Aspartate) 0.002 to 0.06 M
  forward direction; rate law Michaelis-Menten; pH 7.7, 37 °C; kcat 57.43 s^-1, concentration(L-Aspartate) 0.015 M, Vmax 0.0002672 ± 7.333e-06 mol s^-1 g^-1, Km(Carbamoyl phosphate) 2.09e-05 ± 1.4e-06 M, concentration(Carbamoyl phosphate) 5e-07 to 0.0001 M
  forward direction; rate law Substrate inhibition; pH 7.7, 37 °C; Km(L-Aspartate) 0.00905 ± 0.00168 M, concentration(unknown compound) 4e-07 mg/ml, concentration(L-Aspartate) 0.002 to 0.06 M, Kd(L-Aspartate) 0.01356 ± 1e-05 M, kcat 156.3 s^-1, Vmax 0.000727 ± 8.783e-05 mol s^-1 g^-1

Reaction: L-Aspartate + Carbamoyl phosphate <-> Phosphate + N-Carbamoyl-L-aspartate (SABIO-RK)